# C1b-C1c:*-O1a:C6a+N1b-C6a+N1b
KEGG reaction class RC01026 (atom-type changes at the reaction centre, the different atoms and the matched atoms)

Substrate-product pairs:
* [Peptide]-glycine / [Peptide]-(2S)-2-hydroxyglycine

Reactions:
* [Peptide]-glycine + 2 Ascorbate + Oxygen <=> [Peptide]-(2S)-2-hydroxyglycine + 2 Monodehydroascorbate + H2O (R03912)
